Organism: Homo sapiens
Source: CollecTRI2
Regulator class: candidate transcription cofactor
Content: signed links from curated resources and from text mining of abstracts (ExTRI2); counts in brackets are statements of an increase or a decrease

Activated targets (7):
- ISG15 (ISG15 ubiquitin like modifier): ExTRI2; PMID 30511515
- RSAD2 (radical S-adenosyl methionine domain containing 2): ExTRI2; PMID 30511515
- HSD11B2 (hydroxysteroid 11-beta dehydrogenase 2): ExTRI2 (2 up, 1 down); PMID 32757222, 34808367
- IFITM3 (interferon induced transmembrane protein 3): ExTRI2; PMID 30511515
- CYP4F3 (cytochrome P450 family 4 subfamily F member 3): ExTRI2; PMID 32903337
- IL12B (interleukin 12B): ExTRI2; PMID 25217162
- YAP1 (Yes1 associated transcriptional regulator): ExTRI2; PMID 35332245

Repressed targets (37):
- TNFSF4 (TNF superfamily member 4): ExTRI2, TRRUST (2 up, 6 down); PMID 21239696, 34385821
- IGKV1-27 (immunoglobulin kappa variable 1-27): ExTRI2; PMID 27825134
- CDH5 (cadherin 5): ExTRI2; PMID 28485540
- KLF15 (KLF transcription factor 15): ExTRI2 (0 up, 2 down); PMID 32363192
- FOXP3 (forkhead box P3): ExTRI2; PMID 28819166
- EOMES (eomesodermin): ExTRI2 (0 up, 2 down); PMID 28550044
- IFNG (interferon gamma): ExTRI2 (0 up, 2 down); PMID 32565950, 28550044
- ACSM2A (acyl-CoA synthetase medium chain family member 2A): ExTRI2; PMID 36191460
- IL17A (interleukin 17A): TRRUST; PMID 21239696
- EPHA2 (EPH receptor A2): ExTRI2; PMID 37984301
- PLP1 (proteolipid protein 1): ExTRI2; PMID 18627006
- TNF (tumor necrosis factor): ExTRI2, TRRUST (0 up, 3 down); PMID 21239696, 32565950, 28550044
- UCP1 (uncoupling protein 1): ExTRI2 (0 up, 7 down); PMID 37607030, 37034582, 29958910
- IL10 (interleukin 10): ExTRI2, TRRUST (3 up, 29 down); PMID 19011628, 21911153, 21392795, 28550123, 29523311, 30007011, 19088734, 24747960 and 12 more
- TBX21 (T-box transcription factor 21): ExTRI2; PMID 28550044
- SOX2 (SRY-box transcription factor 2): ExTRI2 (2 up, 1 down); PMID 32170113
- TGFB1 (transforming growth factor beta 1): ExTRI2 (0 up, 2 down); PMID 30662675, 28819166
- MGAT5B (alpha-1,6-mannosylglycoprotein 6-beta-N-acetylglucosaminyltransferase B): ExTRI2; PMID 24619417
- SERPINE1 (serpin family E member 1): ExTRI2 (1 up, 3 down); PMID 23657855
- MEF2C (myocyte enhancer factor 2C): ExTRI2; PMID 28927261
- CYP4F2 (cytochrome P450 family 4 subfamily F member 2): ExTRI2; PMID 36191460
- ERG (ETS transcription factor ERG): ExTRI2 (1 up, 1 down); PMID 28485540, 35279683
- SLC27A5 (solute carrier family 27 member 5): ExTRI2; PMID 36191460
- CEBPB (CCAAT enhancer binding protein beta): ExTRI2; PMID 33866588
- NOS2 (nitric oxide synthase 2): ExTRI2 (0 up, 2 down); PMID 36087429
- MMP3 (matrix metallopeptidase 3): ExTRI2 (0 up, 2 down); PMID 35399729
- MYOG (myogenin): ExTRI2; PMID 28927261
- HAS2 (hyaluronan synthase 2): ExTRI2; PMID 31340905
- TP53 (tumor protein p53): ExTRI2 (0 up, 5 down); PMID 28782861, 30899397
- STK11 (serine/threonine kinase 11): ExTRI2 (0 up, 2 down); PMID 33602787
- BRD2 (bromodomain containing 2): ExTRI2; PMID 30089714
- CYP2C8 (cytochrome P450 family 2 subfamily C member 8): ExTRI2; PMID 36191460
- MBP (myelin basic protein): ExTRI2; PMID 18627006
- ADH1B (alcohol dehydrogenase 1B (class I), beta polypeptide): ExTRI2; PMID 36191460
- AGGF1 (angiogenic factor with G-patch and FHA domains 1): ExTRI2 (0 up, 2 down); PMID 28153879
- IL13 (interleukin 13): ExTRI2 (0 up, 3 down); PMID 30063898
- SPRY1 (sprouty RTK signaling antagonist 1): ExTRI2; PMID 36281860

Targets with no sign in the literature, given a negative sign by the database's default rules (11):
- CCL2 (C-C motif chemokine ligand 2): ExTRI2; PMID 30456376
- FABP7 (fatty acid binding protein 7): ExTRI2; PMID 35832445
- FEZ1 (fasciculation and elongation protein zeta 1): ExTRI2; PMID 28928414
- HDAC1 (histone deacetylase 1): ExTRI2; PMID 20413433
- HSP90AA1 (heat shock protein 90 alpha family class A member 1): ExTRI2; PMID 37460462
- HSPA1B (heat shock protein family A (Hsp70) member 1B): ExTRI2; PMID 11128026
- MIR4639 (microRNA 4639): ExTRI2; PMID 37101349
- MYC (MYC proto-oncogene, bHLH transcription factor): ExTRI2, TRRUST; PMID 20493879
- POU4F1 (POU class 4 homeobox 1): ExTRI2; PMID 35055045
- SHMT2 (serine hydroxymethyltransferase 2): ExTRI2; PMID 30819897
- TNFRSF4 (TNF receptor superfamily member 4): ExTRI2; PMID 21239696

Regulator: HDAC11 (histone deacetylase 11)
